RORA (Homo sapiens): relations recorded in Comparative Toxicogenomics Database (part 1 of 2)
This database curates links between chemicals and genes. Its gene-to-gene pairs are inferred by rule, often only because both genes are linked to the same chemical, so the cited papers may not show a direct effect.

RORA has its expression controlled by NOG [PMID 27188386]; PPARA [PMID 19710929].
RORA has its state changed by ADIPOQ [PMID 19081562, 21359227]; AKR1C3 [PMID 19010312, 20036328, 21359227]; BMP15 [PMID 21359227, 22366471]; BMP2 [PMID 21359227, 23313114]; CGA [PMID 19501113, 20378682, 21359227, 22451503]; CGB3 [PMID 8263139, 18191855, 19368227, 20130263, 21359227, 22429990 and 2 more]; CGB5 [PMID 8263139, 18191855, 19368227, 20130263, 21359227, 22429990 and 2 more]; CGB8 [PMID 8263139, 18191855, 19368227, 20130263, 21359227, 22429990 and 2 more]; COMT [PMID 15288375, 21359227]; CYP19A1 [PMID 9435150, 16024248, 16030167, 16054388, 16569475, 21259292 and 4 more]; CYP1A1 [PMID 21359227, 31374317]; CYP27A1 [PMID 8078928, 31195007]; CYP2C19 [PMID 9714305, 21359227]; ESR1 [PMID 16061840, 21359227]; ESRRA [PMID 20351196, 21359227]; FGF8 [PMID 21359227]; FGF9 [PMID 21359227, 22798350]; FSHB [PMID 8263139, 17028438, 18535249, 19081562, 19501113, 21359227 and 12 more]; GDF9 [PMID 21359227, 22366471]; HSD17B1 [PMID 16054388, 18855374, 21359227]; HSD17B12 [PMID 16166196, 17280614, 17641292, 21359227]; HSD17B2 [PMID 16054388, 21359227]; HSD17B4 [PMID 16054388, 21359227]; HSD17B7 [PMID 16054388, 21359227]; IGF1 [PMID 17656051, 19081562, 21239528, 21315524, 21359227, 22798350 and 2 more].
RORA has its state changed by IGF2 [PMID 21359227, 24055520]; LHB [PMID 8263139, 19394185, 21359227, 23433069]; NAMPT [PMID 21359227, 23315983]; PRL [PMID 2943108, 12650681, 21359227]; SULT1E1 [PMID 21359227]; TGFB1 [PMID 18635743, 21359227]; TNF [PMID 16030167, 21359227].
RORA is affected by (-)-anisomycin [PMID 24247028]; 17beta-estradiol [PMID 21359227, 21632981, 22574217]; 17beta-hydroxy-5alpha-androstan-3-one [PMID 21359227]; 25-hydroxycholesterol; 3,4-dichloroaniline [PMID 24172598]; 3-phenoxybenzoic acid; 5-aza-2'-deoxycytidine [PMID 16367923, 21095227]; 8-Br-cAMP [PMID 22079614]; Aflatoxin B2 alpha [PMID 30157460]; Arsenic [PMID 25304211]; Arsenic Trioxide [PMID 15073043, 26705709]; BKM120 [PMID 36139627]; CGP 52608 [PMID 28238834]; N(alpha)-methyl-L-tryptophan [PMID 31054353]; Rosiglitazone [PMID 25572481]; S-(1,2-dichlorovinyl)-L-cysteine [PMID 35811015]; Vincristine [PMID 23649840]; Vitamin E [PMID 19244175]; aflatoxin B1 [PMID 20106945, 22100608, 27153756, 30157460]; all-trans-retinoic acid [PMID 23724009]; amphotericin B [PMID 28534445]; aristolochic acid A [PMID 33212167]; benzo[a]pyrene [PMID 19770486, 20064835, 20106945, 21632981, 27901495, 30157460 and 1 more]; benzo[e]pyrene [PMID 30157460]; bifenthrin.
RORA is affected by bisphenol A [PMID 31601247]; cadmium dichloride [PMID 35183672]; chenodeoxycholic acid [PMID 31437187]; cobalt dichloride [PMID 19320972, 22202117]; copper(II) sulfate [PMID 19549813]; cortisol [PMID 21980503]; cycloprothrin; cyhalothrin; deoxynivalenol [PMID 24247028]; dexamethasone [PMID 19022236]; difenoconazole; dioxygen [PMID 24236059]; diuron [PMID 24172598]; dorsomorphin [PMID 27188386]; doxorubicin [PMID 29803840]; endrin; ethanol [PMID 23378141, 30319688]; flucythrinate; fluvalinate; folic acid [PMID 23378141]; fulvestrant [PMID 31601247]; isotretinoin [PMID 20436886]; lipopolysaccharide [PMID 28698385, 35811015]; methapyrilene [PMID 30157460]; methyl methanesulfonate [PMID 23649840].
RORA is affected by methylmercury chloride [PMID 28001369]; nickel atom [PMID 24768652]; nickel dichloride [PMID 17312168]; paracetamol [PMID 21420995, 33387578]; pirinixic acid [PMID 19710929]; quercetin [PMID 21632981]; sodium arsenite [PMID 29301061, 32844245, 34032870]; sotorasib [PMID 36139627]; tert-butyl hydroperoxide [PMID 15336504]; testosterone enanthate [PMID 17440010]; thimerosal [PMID 27188386]; trametinib [PMID 36139627]; trichostatin A [PMID 24935251]; urethane [PMID 28818685]; valproic acid [PMID 23179753, 24935251, 25979313, 26272509, 27188386, 28001369 and 5 more]; vorinostat [PMID 27188386]; zinc dichloride [PMID 22202117].
RORA is in a complex with A2ML1; AADACL2; AAK1; AAMP; AASDHPPT; AASS; AATF; ABAT; ABCA1; ABCA10; ABCA12; ABCA13; ABCA3; ABCA4; ABCA9; ABCB11; ABCB5; ABCB7; ABCB8; ABCB9; ABCC11; ABCC12; ABCC2; ABCC5; ABCC8.
RORA is in a complex with ABCC9; ABCF2; ABCG1; ABHD13; ABHD16A; ABHD17A; ABHD2; ABI3; ABI3BP; ABL1; ABLIM1; ABO; ABRA; ABT1; ACAA2; ACACA; ACAD10; ACAD8; ACAD9; ACBD6; ACCS; ACE2; ACER3; ACHE; ACIN1.
RORA is in a complex with ACKR2; ACKR3; ACO1; ACO2; ACOT1; ACOT11; ACOT2; ACOT4; ACOT6; ACOT7; ACOT8; ACOX2; ACOX3; ACOXL; ACP4; ACRV1; ACSBG1; ACSL5; ACSL6; ACSM2B; ACSM3; ACSS1; ACSS2; ACTA2; ACTL6A.
RORA is in a complex with ACTL7A; ACTL8; ACTN3; ACTN4; ACTR3B; ACTR8; ACTRT2; ACTRT3; ACVR1; ACVR1B; ACVR2A; ACVRL1; ACYP1; ACYP2; ADA; ADAL; ADAM12; ADAM18; ADAM19; ADAM20; ADAM28; ADAM29; ADAMTS1; ADAMTS12; ADAMTS14.
RORA is in a complex with ADAMTS15; ADAMTS16; ADAMTS17; ADAMTS18; ADAMTS2; ADAMTS3; ADAMTS4; ADAMTS6; ADAMTS7; ADAMTS9; ADAMTSL2; ADAMTSL3; ADAMTSL5; ADAP2; ADAR; ADARB1; ADAT2; ADCY10; ADCY4; ADCY6; ADCY7; ADCY8; ADCYAP1; ADGRA3; ADGRB2.
RORA is in a complex with ADGRE3; ADGRF2P; ADGRF4; ADGRF5; ADGRG1; ADGRG2; ADGRG3; ADGRG7; ADGRL3; ADGRL4; ADGRV1; ADH1A; ADH1B; ADH1C; ADH4; ADH7; ADI1; ADIG; ADIPOR1; ADIPOR2; ADK; ADORA1; ADORA2B; ADPGK; ADPRH.
RORA is in a complex with ADRA1B; ADRA2A; ADRB1; ADRB2; ADSL; AFAP1; AFF1; AFF3; AFF4; AFG2B; AFG3L1P; AFMID; AGAP2; AGFG1; AGK; AGO1; AGO2; AGO4; AGPAT1; AGPAT4; AGPS; AGTPBP1; AGTR1; AGXT; AGXT2.
RORA is in a complex with AHCYL1; AHDC1; AHI1; AHR; AHRR; AHSA1; AHSA2P; AHSP; AIFM2; AIG1; AIMP1; AJUBA; AK3; AK4; AK5; AKAP11; AKAP12; AKAP13; AKAP4; AKAP6; AKAP7; AKAP9; AKNA; AKR1B1; AKR1C1.
RORA is in a complex with AKR1C3; AKR1C4; AKR1C6P; AKR7A2; AKT1S1; AKTIP; ALAS2; ALDH1A1; ALDH1A2; ALDH1A3; ALDH1L1; ALDH2; ALDH3B1; ALDH4A1; ALDH5A1; ALDH8A1; ALDOA; ALG14; ALG9; ALKBH1; ALKBH3; ALLC; ALOX12; ALOX12B; ALOX5.
RORA is in a complex with ALPK1; ALPK2; ALPL; ALS2; ALX1; ALX3; ALYREF; AMD1; AMDHD2; AMELX; AMELY; AMIGO3; AMMECR1; AMN; AMOT; AMOTL2; AMPH; AMT; AMTN; AMY1A; AMY1B; AMZ2; ANAPC11; ANAPC13; ANAPC5.
RORA is in a complex with ANG; ANGEL1; ANGPT1; ANGPT4; ANGPTL2; ANGPTL6; ANK1; ANK3; ANKFN1; ANKFY1; ANKH; ANKIB1; ANKMY1; ANKMY2; ANKRA2; ANKRD1; ANKRD11; ANKRD12; ANKRD13A; ANKRD13B; ANKRD13C; ANKRD13C-DT; ANKRD13D; ANKRD16; ANKRD22.
RORA is in a complex with ANKRD24; ANKRD29; ANKRD34A; ANKRD35; ANKRD37; ANKRD40; ANKRD45; ANKRD49; ANKS1A; ANKS1B; ANKS3; ANKS4B; ANKS6; ANKZF1; ANLN; ANO1; ANO10; ANO2; ANO3; ANO4; ANP32B; ANP32CP; ANTXR1; ANXA13; ANXA2.
RORA is in a complex with ANXA3; ANXA5; AOC2; AOX1; AP1B1; AP1G1; AP1G2; AP1M1; AP1S2; AP2B1; AP2M1; AP3M1; AP4B1; APBB1IP; APBB3; APC; APC2; APCS; APEH; APEX1; APEX2; APH1B; API5; APLNR; APLP2.
RORA is in a complex with APOA1; APOA4; APOA5; APOB; APOBEC2; APOBEC3A; APOBR; APOH; APOL3; APOL4; APOLD1; APOM; APPBP2; APPL2; APTX; AQP3; AQP4; AQP9; AR; ARAP1; ARAP2; ARAP3; ARF4; ARF5; ARFGAP2.
RORA is in a complex with ARFIP2; ARFRP1; ARG1; ARHGAP10; ARHGAP12; ARHGAP15; ARHGAP17; ARHGAP19; ARHGAP20; ARHGAP21; ARHGAP24; ARHGAP25; ARHGAP26; ARHGAP29; ARHGAP30; ARHGAP32; ARHGAP35; ARHGAP42; ARHGAP6; ARHGAP9; ARHGEF10; ARHGEF10L; ARHGEF11; ARHGEF16; ARHGEF18.
RORA is in a complex with ARHGEF19; ARHGEF2; ARHGEF26; ARHGEF28; ARHGEF4; ARHGEF5; ARHGEF7; ARHGEF9; ARID1A; ARID1B; ARID3B; ARID4B; ARIH1; ARK2C; ARL11; ARL15; ARL17A; ARL2BP; ARL4C; ARL4D; ARL5B; ARL6; ARL6IP1; ARMC10; ARMC2.
RORA is in a complex with ARMC3; ARMCX5; ARNT2; ARPC1A; ARPP21; ARRB2; ARSF; ARSI; ARSK; ART3; ART4; ARTN; ARV1; ASAH1; ASAH2; ASAP1; ASAP1-IT1; ASAP3; ASB12; ASB14; ASB15; ASB17; ASB18; ASB3; ASB4.
RORA is in a complex with ASB5; ASB8; ASB9; ASCC2; ASCC3; ASF1B; ASGR1; ASH1L; ASIC1; ASIC2; ASIC5; ASL; ASMT; ASNS; ASNSD1; ASPA; ASPH; ASPN; ASPSCR1; ASTE1; ASTN2; ASXL1; ASXL2; ASZ1; ATAD1.
RORA is in a complex with ATAD2; ATF3; ATF4; ATF5; ATF7IP; ATF7IP2; ATG12; ATG5; ATM; ATN1; ATOH1; ATOH7; ATP10B; ATP11B; ATP11C; ATP13A4; ATP13A5; ATP1A1; ATP1A4; ATP1B1; ATP2A2; ATP2B3; ATP2B4; ATP5F1A; ATP5F1E.
RORA is in a complex with ATP5MC1; ATP5MC2; ATP5MG; ATP5MGL; ATP5MK; ATP5PF; ATP5PO; ATP6V0A1; ATP6V0A4; ATP6V0B; ATP6V1A; ATP6V1C2; ATP6V1E1; ATP6V1E2; ATP6V1F; ATP6V1G1; ATP6V1G3; ATP8A1; ATP8A2; ATP8B3; ATP9B; ATPAF2; ATR; ATRN; ATXN1.
RORA is in a complex with ATXN3L; ATXN7L1; ATXN7L2; ATXN7L3; AURKA; AVEN; AVPR1A; AWAT1; AXIN2; AZIN2; B3GALNT2; B3GALT1; B3GALT2; B3GALT5; B3GAT1; B3GAT2; B3GNT2; B3GNT6; B3GNT7; B4GALNT3; B4GALNT4; B4GALT1; B4GALT2; B4GALT5; B4GALT6.
RORA is in a complex with B9D1; BABAM2; BACE1; BACE2; BACH1; BACH2; BAG6; BAHD1; BAIAP2L1; BAK1; BAMBI; BANF1; BAP1; BARHL2; BATF; BBOX1; BBS2; BBS9; BBX; BCAR3; BCAS2; BCAS4; BCCIP; BCKDHA; BCL11A.
RORA is in a complex with BCL2A1; BCL2L10; BCL2L13; BCL2L14; BCL3; BCL6B; BCL7C; BCL9; BCL9L; BCLAF1; BCO1; BCORL1; BCR; BCS1L; BDH1; BDKRB1; BDKRB2; BDNF; BEND4; BEST2; BET1; BET1L; BEX3; BEX4; BFSP1.
RORA is in a complex with BHLHA15; BHLHE22; BHLHE23; BHMT; BICD1; BID; BIK; BIN3; BIRC2; BIRC3; BIRC6; BIVM; BLK; BLM; BLMH; BLOC1S1; BLOC1S2; BLOC1S5; BLOC1S6; BLVRA; BLVRB; BLZF1; BMAL1; BMP10; BMP15.
RORA is in a complex with BMP4; BMP8B; BMPER; BMPR1B; BMS1; BMX; BNC1; BNIP1; BNIP3; BNIP3L; BNIPL; BOD1; BOD1L1; BOD1L2; BOK; BOLA1; BOLA3; BOLL; BPESC1; BPGM; BPIFA1; BPIFB2; BPNT2; BPY2; BPY2B.
RORA is in a complex with BPY2C; BRCA1; BRCC3; BRD1; BRD2; BRD7; BRDT; BRF1; BRI3BP; BRINP1; BRINP2; BRIX1; BRMS1; BRPF1; BRPF3; BRS3; BRSK2; BRWD3; BSCL2; BSPRY; BTBD1; BTBD2; BTBD3; BTBD7; BTC.
RORA is in a complex with BTG2; BTG4; BTK; BTLA; BTN1A1; BTN2A3P; BTN3A1; BTN3A2; BTNL2; BTNL9; BUB1B; BUD13; BUD31; BYSL; BZW1; C2CD2L; CA1; CA12; CA14; CA9; CABLES1; CABP1; CABS1; CACHD1; CACNA1A.
RORA is in a complex with CACNA1B; CACNA1C; CACNA1E; CACNA1G; CACNA1S; CACNA2D3; CACNB1; CACNB2; CACNB4; CACNG3; CACNG5; CACNG6; CACNG7; CACNG8; CACYBP; CAD; CAGE1; CALB1; CALB2; CALCOCO1; CALCRL; CALD1; CALM2; CALU; CAMK1.
RORA is in a complex with CAMK1G; CAMK2D; CAMK2N2; CAMTA1; CAMTA2; CAND1; CAND2; CAPG; CAPN13; CAPN3; CAPN5; CAPN6; CAPN7; CAPS2; CAPZA3; CAPZB; CARD10; CARD11; CARD14; CARD17P; CARD8; CARF; CARM1; CASP1; CASP10.
RORA is in a complex with CASP14; CASP2; CASP3; CASP9; CASQ1; CASQ2; CASR; CAST; CASTOR3P; CATSPER1; CATSPER3; CAV1; CAV3; CBL; CBLIF; CBLL1; CBLL2; CBLN1; CBLN4; CBR1; CBX1; CBX2; CBX3; CBX7; CBY2.
RORA is in a complex with CC2D1B; CCBE1; CCDC102B; CCDC110; CCDC120; CCDC125; CCDC136; CCDC15; CCDC18; CCDC26; CCDC28A; CCDC3; CCDC32; CCDC42; CCDC47; CCDC51; CCDC60; CCDC63; CCDC68; CCDC7; CCDC71; CCDC73; CCDC80; CCDC81; CCDC85A.
RORA is in a complex with CCDC89; CCDC92; CCDC93; CCHCR1; CCK; CCL1; CCL11; CCL14; CCL16; CCL17; CCL2; CCL23; CCL27; CCL3; CCL4L1; CCL4L2; CCL7; CCL8; CCN2; CCN3; CCN5; CCN6; CCNB3; CCND3; CCNE1.
RORA is in a complex with CCNF; CCNG1; CCNG2; CCNH; CCNJ; CCNK; CCNL1; CCNL2; CCNP; CCPG1; CCR1; CCR3; CCR4; CCR5; CCR8; CCRL2; CCS; CCT4; CCT7; CCT8; CD101; CD109; CD14; CD160; CD164.
RORA is in a complex with CD164L2; CD180; CD19; CD1A; CD1C; CD1D; CD200; CD200R1; CD207; CD209; CD22; CD226; CD24; CD244; CD247; CD248; CD27; CD274; CD300C; CD302; CD34; CD38; CD3D; CD3G; CD40.
RORA is in a complex with CD46; CD47; CD48; CD53; CD59; CD5L; CD74; CD79A; CD86; CD96; CD99; CD99L2; CDC14A; CDC14C; CDC20; CDC23; CDC25B; CDC25C; CDC26; CDC27; CDC42; CDC42BPA; CDC42SE2; CDC6; CDC7.
RORA is in a complex with CDC73; CDCA2; CDCA5; CDCA7L; CDCP2; CDH10; CDH11; CDH12; CDH13; CDH17; CDH19; CDH2; CDH22; CDH23; CDH26; CDH4; CDH6; CDH7; CDH8; CDH9; CDHR1; CDIPT; CDK1; CDK11A; CDK14.
RORA is in a complex with CDK15; CDK16; CDK18; CDK2AP2; CDK3; CDK4; CDK5R1; CDK5R2; CDK5RAP2; CDK6; CDK7; CDK8; CDKL4; CDKN1A; CDKN2D; CDO1; CDON; CDR1; CDRT15; CDS1; CDSN; CDV3; CDX2; CDX4; CDY1.
RORA is in a complex with CDY1B; CDY2A; CDY2B; CDYL; CDYL2; CEACAM16; CEACAM20; CEACAM21; CEACAM3; CEACAM6; CEBPA; CELA3A; CELA3B; CELF1; CELF2; CELF3; CELF4; CELP; CELSR1; CENATAC; CENPJ; CEP120; CEP135; CEP152; CEP170P1.
RORA is in a complex with CEP250; CEP57; CEP63; CEP70; CEP72; CEP95; CERCAM; CERKL; CERS3; CES1; CES1P1; CES2; CES5A; CETN1; CETN3; CFAP100; CFAP184; CFAP263; CFAP52; CFAP53; CFAP57; CFC1; CFDP1; CFHR1; CFHR2.
RORA is in a complex with CFHR4; CFL1; CFL2; CGB1; CGB2; CGNL1; CGRRF1; CH25H; CHAF1A; CHAT; CHCHD6; CHCHD7; CHD1L; CHD3; CHD6; CHD7; CHD9; CHDH; CHEK2; CHGA; CHGB; CHI3L1; CHI3L2; CHIA; CHIC1.
RORA is in a complex with CHM; CHML; CHMP2B; CHMP4A; CHMP4C; CHN1; CHN2; CHODL; CHPT1; CHRDL1; CHRDL2; CHRM2; CHRM4; CHRM5; CHRNA1; CHRNA10; CHRNB4; CHRNG; CHST11; CHST14; CHST15; CHST4; CHST5; CHST7; CHUK.
RORA is in a complex with CHURC1; CIAO2A; CIAO2B; CIB2; CIC; CIDEA; CIDEB; CIMAP1C; CITED2; CKAP2L; CKAP4; CKAP5; CKMT1A; CKMT1B; CKMT2; CLASP1; CLASRP; CLCC1; CLCN1; CLCN4; CLDN1; CLDN11; CLDN12; CLDN14; CLDN17.
RORA is in a complex with CLDN2; CLDN20; CLDN22; CLDN23; CLDN5; CLDND1; CLDND2; CLEC12B; CLEC18C; CLEC1B; CLEC4D; CLEC4E; CLEC4M; CLEC5A; CLECL1P; CLIC1; CLIC2; CLIC5; CLIC6; CLIP2; CLIP4; CLK2; CLK4; CLMP; CLN3.
RORA is in a complex with CLN5; CLPP; CLPTM1L; CLRN1; CLSTN1; CLSTN2; CLSTN3; CLTA; CLTRN; CLU; CLUAP1; CLUL1; CLXN; CMA1; CMKLR2; CMPK1; CMTM1; CMTM2; CMTM8; CNBD1; CNDP1; CNDP2; CNFN; CNGA1; CNGA2.
RORA is in a complex with CNGA4; CNGB1; CNIH3; CNIH4; CNKSR3; CNMD; CNN1; CNNM1; CNNM2; CNOT2; CNOT3; CNOT4; CNOT7; CNOT9; CNP; CNR1; CNTD1; CNTF; CNTFR; CNTN1; CNTN4; CNTN6; CNTNAP2; CNTNAP5; CNTRL.
RORA is in a complex with COA3; COBL; COCH; COG2; COG3; COL11A1; COL11A2; COL12A1; COL14A1; COL15A1; COL16A1; COL1A2; COL21A1; COL22A1; COL23A1; COL24A1; COL25A1; COL27A1; COL28A1; COL3A1; COL4A3; COL4A4; COL5A1; COL6A2; COL6A3.
RORA is in a complex with COL8A1; COL9A1; COLEC10; COLGALT1; COLGALT2; COMMD7; COMMD8; COMMD9; COP1; COPG2; COPS7A; COPS7B; COPS8; COQ10A; COQ10B; CORIN; CORO1C; CORO2B; CORO7; CORT; COX6A2; COX6B1; COX6C; COX7B2; COX7C.
RORA is in a complex with COX8C; CPA3; CPA4; CPD; CPEB1; CPEB4; CPLX2; CPLX4; CPN2; CPNE1; CPNE4; CPNE5; CPNE6; CPNE9; CPO; CPOX; CPS1; CPS1-IT1; CPT1A; CPT1C; CPT2; CPXM2; CR1; CRABP1; CRADD.
RORA is in a complex with CRAMP1; CRB2; CREB3; CREB5; CREG1; CRELD2; CREM; CRHBP; CRHR1; CRHR2; CRIPTO3; CRISP1; CRISP3; CRISPLD1; CRISPLD2; CRK; CRLF1; CRLS1; CRMP1; CRNKL1; CRNN; CROT; CRTAC1; CRTAM; CRTC1.
RORA is in a complex with CRX; CRY2; CRYBA1; CRYBA2; CRYBA4; CRYBB2; CRYBG2; CRYGA; CRYGC; CRYGD; CRYZ; CRYZL1; CSDE1; CSF1; CSF2RA; CSF2RB; CSGALNACT2; CSH1; CSH2; CSMD1; CSMD2; CSN3; CSNK1A1; CSNK1A1L; CSNK1G3.
RORA is in a complex with CSNK2A3; CSPG5; CSRNP1; CSRP1; CSRP2; CSRP3; CST11; CST3; CST5; CST8; CST9L; CSTA; CSTF1; CSTL1; CT45A1; CT45A3; CTAG1A; CTAG1B; CTAG2; CTAGE1; CTBP1; CTBP2; CTCFL; CTDNEP1; CTDSP2.
RORA is in a complex with CTDSPL; CTF1; CTH; CTHRC1; CTNNA2; CTNNA3; CTNNBIP1; CTNND2; CTPS1; CTR9; CTSF; CTSK; CTSL; CTSS; CTSV; CTTNBP2NL; CUL1; CUL2; CUL3; CUL9; CUTA; CUZD1; CWC15; CXCL10; CXCL12.
RORA is in a complex with CXCL13; CXCL2; CXCL3; CXCR1; CXCR2; CXCR3; CXCR5; CXCR6; CXXC1; CXXC5; CYB561; CYB561D1; CYB5R1; CYB5R3; CYB5R4; CYBRD1; CYFIP1; CYFIP2; CYLC1; CYLD; CYP11A1; CYP19A1; CYP1A1; CYP1A2; CYP1B1.
RORA is in a complex with CYP24A1; CYP26B1; CYP27B1; CYP2B6; CYP2C19; CYP2C9; CYP2E1; CYP2R1; CYP3A4; CYP3A43; CYP3A5; CYP3A7; CYP46A1; CYP4X1; CYP4Z1; CYRIB; CYS1; CYSLTR2; CYSTM1; CYTH1; CYTH4; CYTIP; D2HGDH; DAB1; DACT1.
RORA is in a complex with DAOA-AS1; DAP3; DAPP1; DARS2; DAZ2; DAZ3; DAZ4; DBF4B; DCAF11; DCAF13; DCAF4L2; DCAF8; DCAF8L1; DCC; DCD; DCHS2; DCLK1; DCLK2; DCLK3; DCLRE1A; DCLRE1B; DCN; DCP2; DCST2; DCSTAMP.
RORA is in a complex with DCT; DCTD; DCTN1; DCTN2; DCTN4; DCTPP1; DCUN1D1; DCUN1D2; DCUN1D3; DCUN1D4; DCX; DDI1; DDN; DDO; DDOST; DDR2; DDX10; DDX17; DDX18; DDX20; DDX25; DDX28; DDX31; DDX4; DDX46.
RORA is in a complex with DDX5; DDX50; DDX52; DDX54; DEAF1; DEF6; DEFA4; DEFA6; DEFB1; DEFB103A; DEFB105A; DEFB107A; DEFB108B; DEFB109B; DEFB115; DEFB116; DEFB118; DEFB121; DEFB124; DEFB125; DEFB129; DEFB130A; DEFB136; DEFB4A; DELEC1.
RORA is in a complex with DENND1A; DENND2C; DENND2D; DENND3; DENND5A; DEPDC5; DERL1; DEUP1; DFFA; DGAT2; DGCR8; DGKA; DGKG; DGKI; DGKK; DGKZ; DHDDS; DHFR2; DHFRP1; DHRS4; DHRS7; DHTKD1; DHX16; DHX29; DHX32.
RORA is in a complex with DHX33; DHX34; DHX35; DHX37; DHX40; DHX57; DHX58; DHX9; DIAPH1; DIAPH2; DICER1; DIDO1; DIO1; DIP2A; DIP2C; DIRAS2; DIRAS3; DIRC1; DISP3; DIXDC1; DKC1; DKK1; DKK4; DLEU1; DLEU2.
RORA is in a complex with DLEU7; DLG2; DLG3; DLG4; DLG5; DLGAP1; DLGAP2; DLGAP3; DLGAP4; DLGAP5; DLL3; DLST; DLX1; DLX3; DLX4; DLX5; DMAP1; DMBT1; DMC1; DMD; DMKN; DMP1; DMRTA2; DMTN; DNAH1.
RORA is in a complex with DNAH12; DNAH17; DNAH2; DNAH3; DNAH7; DNAH9; DNAI2; DNAI3; DNAJA4; DNAJB3; DNAJB7; DNAJC11; DNAJC13; DNAJC17; DNAJC18; DNAJC21; DNAJC5; DNAJC5B; DNAJC5G; DNALI1; DNASE1; DNASE1L3; DNASE2B; DND1; DNER.
RORA is in a complex with DNHD1; DNM2; DNMT3B; DNTT; DNTTIP2; DOCK10; DOCK11; DOCK5; DOCK7; DOK1; DOK3; DOK5; DOK6; DOLK; DOP1B; DPAGT1; DPEP2; DPF1; DPH5; DPH6; DPM2; DPP10; DPP4; DPP6; DPP8.
RORA is in a complex with DPPA2; DPT; DPY19L1; DPY19L3; DPY19L4; DPYD; DPYS; DPYSL2; DPYSL3; DRD2; DRD3; DRP2; DSCAM; DSCAML1; DSCC1; DSCR9; DSE; DSG1; DSG2; DSP; DSPP; DST; DSTN; DTNB; DTWD2.
RORA is in a complex with DTX1; DTX3; DUOXA1; DUS2; DUS4L; DUSP1; DUSP10; DUSP12; DUSP15; DUSP18; DUSP19; DUSP23; DUSP3; DUSP5; DVL1; DXO; DYM; DYNC1I1; DYNC1I2; DYNC1LI2; DYNC2H1; DYNC2LI1; DYNLL1; DYNLRB1; DYNLRB2.
RORA is in a complex with DYNLT2; DYNLT3; DYNLT5; DYRK1A; DYRK2; DYRK3; DYRK4; DYSF; DZIP1; E2F5; E2F7; EBF2; EBNA1BP2; EBPL; ECE2; ECEL1P2; ECHDC1; ECI2; ECSIT; EDA2R; EDAR; EDC4; EDDM3A; EDDM3B; EDEM1.
RORA is in a complex with EDEM3; EDNRB; EEF1A1; EEF2; EEFSEC; EEIG1; EFCAB3; EFEMP1; EFEMP2; EFHC1; EFL1; EFNA3; EFNB1; EFS; EFTUD2; EGF; EGFL6; EGFL8; EGLN1; EGLN2; EGR4; EHD1; EHD2; EHD3; EHMT1.
RORA is in a complex with EHMT2; EIF1B; EIF2AK2; EIF2AK3; EIF2B1; EIF2B4; EIF3B; EIF3C; EIF3F; EIF3H; EIF3K; EIF4G2; EIF5B; ELAVL2; ELAVL3; ELAVL4; ELF1; ELF2; ELF5; ELK1; ELK4; ELL; ELMO1; ELMO2; ELMOD1.
RORA is in a complex with ELOA; ELOA2; ELOB; ELOVL1; ELOVL3; ELOVL4; ELOVL5; ELOVL6; EME1; EMID1; EML3; EML4; EML5; EMX1; ENAH; ENDOD1; ENDOU; ENHO; ENO1; ENPEP; ENPP2; ENPP3; ENTPD2; ENTPD3; ENTR1.
RORA is in a complex with EOMES; EP400P1; EPB41; EPB41L2; EPB41L3; EPB41L4A; EPB41L4A-AS1; EPB41L4B; EPB42; EPC1; EPC2; EPHA1; EPHA10; EPHA4; EPHA6; EPHA7; EPHA8; EPHB2; EPHX1; EPHX2; EPM2A; EPM2AIP1; EPN1; EPN2; EPN3.
RORA is in a complex with EPPIN; EPS15; EPS8; EPS8L1; EPYC; ERAL1; ERAP1; ERAS; ERBB2; ERBB4; ERC1; ERC2; EREG; ERGIC1; ERI3; ERLIN1; ERMAP; ERN1; ERN2; ERP44; ERV3-1; ESAM; ESM1; ESPN; ESR1.
RORA is in a complex with ESR2; ESRRG; ESYT1; ESYT2; ETFB; ETHE1; ETNK1; ETNPPL; ETS1; ETV1; ETV2; ETV3; ETV5; ETV7; EVI5; EVL; EWSAT1; EXOC3L2; EXOC5; EXOC6B; EXOC7; EXOC8; EXOG; EXOSC10; EXOSC2.
RORA is in a complex with EXOSC3; EXOSC5; EXOSC7; EXOSC9; EXPH5; EXT1; EXT2; EXTL1; EXTL2; EXTL3; EYA1; EYA2; EYA4; EZH2; EZR; F11R; F12; F13A1; F2RL2; F3; F5; F8A1; F9; FABP3; FABP5.
RORA is in a complex with FABP5P3; FADS1; FAH; FAIM; FAM106A; FAM107B; FAM13A; FAM156A; FAM180A; FAM20A; FAM20B; FAM215A; FAM3B; FAM3D; FAM47A; FAM72A; FAM76B; FAM81A; FAM83A; FAM83D; FAM83F; FAM91A1; FAM98B; FAM98C; FAM9B.
RORA is in a complex with FAM9C; FANCC; FANCG; FANCL; FANK1; FAP; FAR2; FARP1; FARP2; FARS2; FAS; FAT2; FATE1; FAU; FBH1; FBLIM1; FBN1; FBP2; FBRS; FBXL13; FBXL14; FBXL2; FBXL20; FBXL21P; FBXL22.
RORA is in a complex with FBXL5; FBXL7; FBXL8; FBXL9P; FBXO15; FBXO17; FBXO21; FBXO31; FBXO32; FBXO38; FBXO4; FBXO40; FBXO46; FBXO47; FBXO7; FBXO9; FBXW10; FBXW10B; FBXW11; FBXW12; FCAR; FCER1A; FCGR2A; FCGR3A; FCGR3B.
RORA is in a complex with FCHSD1; FCHSD2; FCN2; FCRL1; FCRL2; FCRL3; FCRLA; FCRLB; FDPS; FDX1; FER1L4; FERMT2; FETUB; FFAR2; FFAR4; FGA; FGD2; FGD5; FGF1; FGF10; FGF11; FGF13; FGF16; FGF3; FGF5.
RORA is in a complex with FGF6; FGF8; FGFBP1; FGFBP2; FGFR1; FGFR2; FGG; FGL2; FHL1; FHOD1; FHOD3; FIGLA; FIGN; FILIP1; FIP1L1; FKBP11; FKBP14; FKBP5; FKBP7; FKBP8; FKRP; FKTN; FLACC1; FLNA; FLOT2.
RORA is in a complex with FLRT2; FLRT3; FLT1; FLYWCH1; FMC1; FMN2; FMNL2; FMO1; FMO2; FMOD; FN1; FNBP1L; FNDC1; FNDC3A; FNDC3B; FNDC4; FNDC5; FNTB; FOLH1; FOLR1; FOLR3; FOXA2; FOXF2; FOXG1; FOXI1.
RORA is in a complex with FOXM1; FOXN1; FOXN3; FOXO3; FOXP1; FOXRED1; FPR2; FPR3; FRAS1; FRK; FRMD3; FRMD4A; FRMD8; FRMPD2; FRMPD3; FRMPD4; FRS3; FSCN3; FSD1L; FSHB; FSHR; FSIP1; FSTL1; FTHL17; FTMT.
RORA is in a complex with FTSJ3; FUBP1; FUBP3; FUNDC2; FUT10; FUT11; FUT2; FUT9; FXN; FXYD5; FXYD6; FYB1; FYN; FZD4; FZD7; G3BP1; G3BP2; G6PC2; GAB1; GAB2; GAB3; GABARAPL2; GABARAPL3; GABBR2; GABPB2.
RORA is in a complex with GABRA1; GABRA2; GABRA3; GABRG1; GABRG2; GABRP; GABRR1; GADD45G; GADL1; GAK; GAL3ST2; GAL3ST4; GALM; GALNS; GALNT10; GALNT12; GALNT14; GALNT15; GALNT16; GALNT3; GALNT5; GALNT6; GALR1; GAP43; GAREM1.
RORA is in a complex with GARIN3; GARIN6; GARS1; GAS1; GAS2; GAS6; GAST; GATA1; GATA2; GATA5; GATA6; GATAD2A; GATB; GATM; GBA2; GBA3; GBGT1; GBP2; GBP3; GBP4; GBP5; GCA; GCC1; GCG; GCHFR.
RORA is in a complex with GCM1; GCNT2; GCNT3; GCNT4; GCSH; GDA; GDAP1; GDAP1L1; GDAP2; GDF10; GDF3; GDF5; GDF6; GDF7; GDF9; GDI1; GDNF; GDPD3; GDPD4; GDPD5; GEM; GEMIN2; GEMIN4; GEMIN5; GEMIN6.
RORA is in a complex with GEMIN7; GET3; GFI1B; GFPT1; GFPT2; GFRA2; GFRAL; GGA3; GGPS1; GGT1; GGT2P; GGT6; GGT7; GH2; GHITM; GHR; GHRHR; GHSR; GIMAP2; GIMAP4; GIMAP5; GIMAP7; GIPC2; GIT2; GJA10.
RORA is in a complex with GJA5; GJA8; GJB1; GJB3; GJC1; GJD2; GJD4; GK2; GLA; GLB1L; GLCCI1; GLCE; GLDN; GLE1; GLG1; GLI1; GLI2; GLI3; GLIPR1; GLIS1; GLO1; GLP2R; GLRA1; GLRX; GLRX3.
RORA is in a complex with GLT8D2; GLUD2; GLUL; GLYAT; GLYATL1; GLYCAM1; GLYCTK; GMCL1; GMDS; GMEB2; GML; GMPPA; GMPS; GNA12; GNA13; GNA14; GNAI2; GNAO1; GNAS; GNAT1; GNAZ; GNB4; GNG10; GNG2; GNG3.
RORA is in a complex with GNGT1; GNGT2; GNL3; GNL3L; GNPTAB; GNPTG; GNRHR; GOLGA2P5; GOLGA5; GOLGA8A; GOLGB1; GOLPH3L; GOLT1B; GON4L; GORASP1; GOSR2; GOT1L1; GP2; GPAT4; GPATCH1; GPATCH11; GPC2; GPC5; GPC6; GPHA2.
RORA is in a complex with GPHB5; GPLD1; GPM6A; GPM6B; GPN3; GPR119; GPR12; GPR135; GPR137B; GPR139; GPR141; GPR161; GPR162; GPR17; GPR174; GPR176; GPR18; GPR180; GPR19; GPR21; GPR25; GPR3; GPR31; GPR34; GPR6.
RORA is in a complex with GPR61; GPR65; GPR68; GPR75; GPR84; GPR88; GPR89A; GPRASP2; GPRASP3; GPT2; GPX2; GPX6; GRAMD1B; GRAP2; GRB10; GRB14; GREM1; GREM2; GRHL1; GRHL3; GRIA1; GRIA2; GRIA3; GRID2; GRIK1.
RORA is in a complex with GRIK5; GRIN2B; GRIN3A; GRIP1; GRIP2; GRK1; GRK3; GRK4; GRK6; GRM1; GRM2; GRM4; GRP; GRPEL2; GRTP1; GSDMB; GSDMC; GSDME; GSG1; GSG1L; GSK3A; GSTA2; GSTA3; GSTA4; GSTCD.
RORA is in a complex with GSTM2; GSTM3; GSX2; GTDC1; GTF2A1; GTF2E1; GTF2F2; GTF2H4; GTF2H5; GTF2IRD2; GTF2IRD2B; GTF3A; GTF3C4; GTPBP8; GTSF1L; GUCA1B; GUCA1C; GUCA2B; GUCY1B1; GUF1; GVINP1; GXYLT1; GYG1; GYG2; GYPA.
RORA is in a complex with GYS2; GZF1; GZMK; H1-1; H1-8; H19; H2AB1; H2AC11; H2AC12; H2AC21; H2AX; H2BC12; H2BC12L; H2BC21; H3-3A; H3-3B; H3-4; H3C1; H3C14; H3C15; H4C1; H4C15; H4C16; H4C8; HAAO.
RORA is in a complex with HABP2; HACD4; HACE1; HADH; HAND2; HAO2; HAPLN1; HAS1; HAT1; HAUS1; HAUS8; HAVCR1; HAVCR2; HBD; HBE1; HBEGF; HBG1; HBS1L; HCCS; HCFC1; HCFC2; HCN3; HCRT; HCST; HDAC10.
RORA is in a complex with HDAC11; HDAC2; HDAC6; HDAC7; HDAC9; HDC; HDGFL1; HDGFL3; HDHD2; HDHD5; HDLBP; HEATR1; HEATR6; HEBP1; HECTD3; HECW2; HEG1; HELT; HEPH; HEPHL1; HERC1; HERC2; HERC5; HERC6; HERPUD2.
RORA is in a complex with HES2; HES7; HESX1; HEXA; HEXIM1; HEXIM2; HEY1; HEY2; HEYL; HFE; HFM1; HGD; HGSNAT; HHEX; HHLA2; HIC2; HIF1A; HIF1AN; HINFP; HINT1; HIP1; HIPK1; HIPK2; HIPK3; HIPK4.
RORA is in a complex with HIVEP1; HIVEP2; HIVEP3; HK1; HK2; HK3; HKDC1; HLA-DMA; HLA-DPA1; HLA-DPB1; HLA-DQA2; HLA-DQB2; HLA-DRA; HLCS; HLF; HLTF; HLX; HMBOX1; HMBS; HMCN1; HMGA1; HMGB1; HMGB4; HMGCL; HMGCS1.
RORA is in a complex with HMGN2; HMGN5; HMGXB4; HMHB1; HMOX1; HNF1B; HNF4A; HNMT; HNRNPA3P1; HNRNPCL1; HNRNPD; HNRNPDL; HNRNPF; HNRNPK; HNRNPR; HNRNPUL1; HOMER1; HOMER2; HOOK1; HOOK2; HOXA11; HOXA2; HOXA3; HOXA4; HOXB1.
RORA is in a complex with HOXB13; HOXB5; HOXB6; HOXC10; HOXC13; HOXD1; HOXD12; HOXD13; HOXD3; HOXD4; HP; HPCA; HPCAL4; HPD; HPR; HPS1; HPS3; HPS4; HRES1; HRG; HRH2; HRK; HS1BP3; HS2ST1; HS3ST1.
RORA is in a complex with HS3ST2; HS3ST3A1; HS3ST3B1; HS3ST4; HS3ST5; HS6ST2; HSD11B2; HSD17B10; HSD17B12; HSD17B3; HSD17B4; HSD17B7; HSD17B8; HSD3B1; HSDL1; HSF2; HSF2BP; HSFX1; HSP90AB4P; HSPA14; HSPA1L; HSPA5; HSPA8; HSPB8; HSPG2.
RORA is in a complex with HTATIP2; HTN3; HTR2A; HTR3A; HTR3B; HTR3C; HTR3E; HTR4; HTRA3; HUS1; HUWE1; HVCN1; HYAL1; HYCC1; HYDIN; HYI; HYPK; IARS1; IBTK; ICA1; ICA1L; ICE2; ICMT; ID2B; ID3.
RORA is in a complex with ID4; IDS; IER5; IFI16; IFI44L; IFIT1B; IFNA13; IFNA14; IFNA8; IFNGR1; IFNL1; IFNL2; IFNL3; IFNW1; IFT20; IFT27; IFT56; IFT57; IFT80; IGBP1; IGDCC4; IGF1; IGF2BP3; IGFBP4; IGFBP5.
RORA is in a complex with IGFBP6; IGFBPL1; IGFL1; IGFL2; IGFL3; IGFLR1; IGH; IGHA1; IGHG1; IGHG4; IGHM; IGHMBP2; IGHV1-69; IGHV7-81; IGKC; IGKV1-5; IGL; IGLJ3; IGLV3-21; IGLV3-25; IGSF1; IGSF11; IGSF21; IGSF3; IGSF8.
RORA is in a complex with IGSF9; IHH; IK; IKZF1; IKZF2; IL11RA; IL12B; IL13RA1; IL15; IL15RA; IL16; IL17D; IL17F; IL17RB; IL17RD; IL17RE; IL18R1; IL18RAP; IL19; IL1A; IL1B; IL1F10; IL1R2; IL1RAP; IL1RAPL2.
RORA is in a complex with IL1RL1; IL1RL2; IL20RA; IL20RB; IL21; IL2RA; IL31; IL36A; IL36B; IL36G; IL37; IL3RA; IL4R; IL6; IL6ST; IL7; IL7R; IL9R; ILF2; ILF3; ILK; ILKAP; IMMP2L; IMP3; IMPACT.
RORA is in a complex with IMPDH1; IMPG1; INA; ING3; ING4; ING5; INHA; INHBA; INHBC; INO80; INO80E; INPP1; INPP4A; INPP4B; INPP5E; INSL5; INSL6; INSM2; INTS10; INTS12; INTS2; INTS4; INTS6L; IPMK; IPO13.
RORA is in a complex with IPO7; IPO8; IPO9; IPP; IQCA1; IQCH; IQGAP1; IQSEC2; IQSEC3; IRAG1; IRAG2; IRAK1; IRAK1BP1; IRF1; IRF2; IRF4; IRF5; IRF8; IRF9; IRGQ; IRS4; IRX1; ISCA1; ISCA2; ISG20L2.
RORA is in a complex with ISL2; ISLR; ISOC1; ISX; ITFG2; ITGA11; ITGA2; ITGA3; ITGA4; ITGA5; ITGAV; ITGAX; ITGB1; ITGB1BP1; ITGB1BP2; ITGB6; ITGB7; ITIH1; ITIH3; ITIH5; ITIH6; ITLN1; ITLN2; ITM2A; ITPR1.
RORA is in a complex with ITPR2; ITSN2; IVL; IVNS1ABP; IZUMO1; JADE1; JAKMIP1; JAM2; JAML; JARID2; JCHAIN; JDP2; JMJD6; JMJD7; JMJD7-PLA2G4B; JMY; JOSD1; JPH1; JPH2; JPH3; JUN; JUND; JUP; KALRN; KANK1.
RORA is in a complex with KANK2; KAT14; KAT2B; KATNAL1; KBTBD4; KBTBD6; KCNA1; KCNA10; KCNA2; KCNA3; KCNA4; KCNA6; KCNAB1; KCNB1; KCNC4; KCND1; KCND3; KCNE2; KCNE3; KCNE4; KCNE5; KCNG1; KCNG2; KCNG3; KCNH1.
RORA is in a complex with KCNH2; KCNH4; KCNH5; KCNH6; KCNH8; KCNIP1; KCNIP2; KCNIP3; KCNIP4; KCNJ1; KCNJ10; KCNJ13; KCNJ15; KCNJ16; KCNJ4; KCNJ5; KCNJ8; KCNK10; KCNK12; KCNK16; KCNK17; KCNK2; KCNMA1; KCNMB2; KCNMB3.
RORA is in a complex with KCNMB4; KCNN2; KCNQ1; KCNQ2; KCNQ3; KCNQ5; KCNRG; KCNT2; KCTD1; KCTD10; KCTD13; KCTD16; KCTD4; KCTD5; KCTD6; KDM2A; KDM4A; KDM4D; KDM5A; KDM5B; KDM8; KEAP1; KEL; KIF1B; KIF20A.
RORA is in a complex with KIF21B; KIF23; KIF24; KIF2A; KIF4A; KIF5A; KIFC3; KIR2DL4; KIR2DS1; KIR2DS2; KIR2DS3; KIR2DS5; KIR3DL1; KIR3DL3; KIRREL1; KIRREL2; KIRREL3; KIRREL3-AS3; KIT; KLB; KLC3; KLC4; KLF11; KLF13; KLF14.
RORA is in a complex with KLF4; KLF6; KLF7; KLF8; KLF9; KLHDC2; KLHDC4; KLHDC8A; KLHDC8B; KLHL11; KLHL12; KLHL14; KLHL15; KLHL17; KLHL22; KLHL24; KLHL25; KLHL29; KLHL3; KLHL5; KLHL9; KLK10; KLK3; KLK7; KLRA1P.
RORA is in a complex with KLRD1; KMT2C; KMT5A; KMT5C; KNDC1; KPNA1; KPNA3; KPNA5; KPTN; KRAS; KRBOX4; KRIT1; KRR1; KRT1; KRT10-AS1; KRT12; KRT13; KRT18; KRT2; KRT20; KRT23; KRT25; KRT26; KRT27; KRT28.
RORA is in a complex with KRT3; KRT31; KRT32; KRT33A; KRT33B; KRT35; KRT37; KRT38; KRT4; KRT40; KRT6A; KRT6B; KRT6C; KRT72; KRT78; KRT79; KRT83; KRTAP1-5; KRTAP10-1; KRTAP10-12; KRTAP10-3; KRTAP10-6; KRTAP10-7; KRTAP10-8; KRTAP10-9.
RORA is in a complex with KRTAP11-1; KRTAP12-1; KRTAP12-2; KRTAP12-3; KRTAP13-2; KRTAP13-3; KRTAP13-4; KRTAP15-1; KRTAP17-1; KRTAP19-2; KRTAP2-4; KRTAP20-1; KRTAP23-1; KRTAP26-1; KRTAP3-2; KRTAP3-3; KRTAP4-12; KRTAP4-2; KRTAP5-2; KRTAP5-4; KRTAP5-6; KRTAP5-9; KRTAP6-1; KRTAP7-1; KRTAP8-1.
RORA is in a complex with KRTCAP2; KRTDAP; KSR1; KSR2; KTN1; L3MBTL1; L3MBTL4; LAD1; LALBA; LAMA1; LAMA4; LAMB3; LAMC1; LAMC2; LAMC3; LAMP1; LAMP3; LANCL1; LANCL2; LAP3; LARP6; LARS1; LARS2; LAS1L; LAX1.
RORA is in a complex with LAYN; LBP; LBX1; LBX2; LCE1A; LCE1D; LCE1F; LCE2B; LCE2C; LCE2D; LCE3A; LCE3B; LCE3C; LCE3D; LCE4A; LCK; LCLAT1; LCMT2; LCN9; LDB2; LDHAL6B; LDHC; LDLRAD1; LEF1; LEFTY2.
RORA is in a complex with LELP1; LEMD1; LENEP; LENG1; LEP; LEPR; LEPROT; LGALS13; LGALS3; LGALS7; LGALS8; LGALS9; LGALSL; LGI1; LGI2; LGR4; LGR6; LGSN; LGTN; LHCGR; LHFPL1; LHFPL2; LHFPL3; LHFPL7; LHX2.
RORA is in a complex with LHX8; LHX9; LIAS; LIFR; LIG1; LIG3; LILRA1; LILRA5; LILRA6; LILRB2; LILRB5; LIMA1; LIMK2; LIMS2; LIMS3; LIN28B; LIN37; LIN7B; LINC00052; LINC00312; LINC00652; LINC02912; LINGO2; LINGO4; LINS1.
RORA is in a complex with LIPH; LIPM; LIX1; LIX1L; LLGL2; LMAN2L; LMF2; LMNA; LMO2; LMO4; LMOD1; LMOD3; LMTK3; LMX1A; LNPEP; LNX1; LNX2; LONRF1; LONRF2; LONRF3; LORICRIN; LOXHD1; LOXL1; LOXL3; LOXL4.
RORA is in a complex with LPA; LPAR3; LPAR4; LPCAT1; LPCAT3; LPGAT1; LPIN3; LPO; LPP; LRAT; LRATD2; LRCH2; LRFN2; LRFN3; LRIG1; LRIT1; LRIT2; LRP10; LRP12; LRP3; LRP5; LRPPRC; LRR1; LRRC1; LRRC15.
RORA is in a complex with LRRC18; LRRC2-AS1; LRRC27; LRRC31; LRRC32; LRRC36; LRRC38; LRRC3B; LRRC4; LRRC43; LRRC46; LRRC47; LRRC51; LRRC52; LRRC55; LRRC58; LRRC59; LRRC7; LRRC8B; LRRFIP1; LRRK2; LRRN2; LRRTM1; LRRTM4; LRTM1.
RORA is in a complex with LSAMP; LSM11; LSM14A; LSM3; LSM6; LSM7; LSM8; LSS; LTA; LTB4R; LTBP1; LTBR; LTK; LTN1; LTV1; LUZP4; LY6E; LY6G5C; LY6G6C; LY75; LY9; LYPD1; LYPD4; LYPD5; LYPLA2.
RORA is in a complex with LYPLAL1; LYRM2; LYSMD1; LYSMD2; LYSMD3; LYST; LYVE1; LYZL1; LYZL4; LZTR1; LZTS2; M6PR; MAB21L1; MACC1; MACF1; MACROH2A1; MAD2L2; MAEL; MAF1; MAFG; MAGEA1; MAGEA10; MAGEA11; MAGEA6; MAGEA8.